Ligand: Apoc4
Organism: Mus musculus
Protein name: Apolipoprotein C-IV

Receptors in cell-cell communication lists:
- Vldlr (Very low-density lipoprotein receptor): listed by LIANA mouse consensus, OmniPath ligrecextra; PMID 10996355